Reprogramming glucose metabolism in cancer: can it be exploited for cancer therapy?
Reprogramming glucose metabolism in cancer: can it be exploited for cancer therapy?. Nissim Hay. Nat Rev Cancer. ;16(10):635-649. PMC5516800, Figure 1

Compared with normal cells (left), the flux of glucose metabolism and glycolysis is accelerated in cancer cells (right) by preferential expression of transporters and enzyme isoforms that drive glucose flux forward and to adapt to the anabolic demands of cancer cells. Enzymes that catalyse the metabolic reactions are shown in ovals. Enzymes that are predominant in cancer cells are shown in bold. The thickness of the arrows indicates relative flux. 1,3BPG, 1,3-bisphosphoglycerate; 2PG, 2-phosphoglycerate; 3PG, 3-phosphoglycerate; α-KG, α-ketoglutarate; AcCoA, acetyl-CoA; ALDO, aldolase; DHAP, dihydroxyacetone-phosphate; ENO, enolase; F1,6BP, fructose-1,6-bisphosphate; F2,6BP, fructose-2,6-bisphosphate; F6P, fructose-6-phosphate; FAS, fatty acid synthesis; G3P, glyceraldehyde-3-phosphate; G6P, glucose-6-phosphate; HK, hexokinase; LDH, lactate dehydrogenase; GAPDH, glyceraldehyde-3-phosphate dehydrogenase; GCK, glucokinase; GLUT, glucose transporter; glycerol-3P, glycerol-3-phosphate; GPI, glucose-6-phosphate isomerase; MCT, monocarboxylate transporter; OAA, oxaloacetate; PEP, phosphoenolpyruvate; PFK1, phosphofructokinase 1; PFKFB, 6-phosphofructo 2-kinase/fructose-2,6-bisphosphatase; PGAM1, phosphoglycerate mutase 1; PGK1, phosphoglycerate kinase 1; PK, pyruvate kinase; PPP, pentose phosphate pathway; TCA, tricarboxylic acid; TPI, triosephosphate isomerase.

Candidate Homo sapiens genes, from OCR of the figure and alias matching: HK2, GCK, HK1, GPI, PFKFB3, PFKFB4, PFKFB1, PFKFB2, F2, ALDOA, ALDOB, GAPDH, FAS, PGK1, LDHA, LDHB
